Relations between molecules in a Homo sapiens pathway from PathBank.
The pairs below are inferred automatically from reactions and complexes. Any citations are for those, not for the pair itself.

- L-threonine is consumed under control of TARS1.
- L-threonine is used to produce adenosine 5'-monophosphate [PMID 911815, 1874447, 1998498, 2176490, 2785919, 3170595 and 23 more].
- TARS1 controls production of adenosine 5'-monophosphate.
- Found in complexes with one another: FAU, RACK1, RPL10, RPL10A, RPL11, RPL12, RPL13, RPL13A, RPL14, RPL15, RPL17, RPL18, RPL18A, RPL19, RPL21, RPL22, RPL23, RPL23A, RPL24, RPL26, RPL27, RPL27A, RPL28, RPL29, RPL3, RPL30, RPL31, RPL32, RPL34, RPL35, RPL35A, RPL36, RPL36A, RPL37, RPL37A, RPL38, RPL39, RPL4, RPL41, RPL5, RPL6, RPL7, RPL7A, RPL8, RPL9, RPLP0, RPLP1, RPLP2, RPS10, RPS11, RPS12, RPS13, RPS14, RPS15, RPS15A, RPS16, RPS17, RPS18, RPS19, RPS2, RPS20, RPS21, RPS23, RPS24, RPS25, RPS26, RPS27, RPS28, RPS29, RPS3, RPS3A, RPS4X, RPS5, RPS6, RPS7, RPS8, RPS9, RPSA, UBA52 [PMID 11960984, 12777385, 14681386, 14681455, 14743216, 15883184 and 7 more].
- Found in complexes with one another: FAU, RACK1, RPL10, RPL10A, RPL11, RPL12, RPL13, RPL13A, RPL14, RPL15, RPL17, RPL18, RPL18A, RPL19, RPL21, RPL22, RPL23, RPL23A, RPL24, RPL26, RPL27, RPL27A, RPL28, RPL29, RPL3, RPL30, RPL31, RPL32, RPL34, RPL35, RPL35A, RPL36, RPL36A, RPL37, RPL37A, RPL38, RPL39, RPL4, RPL41, RPL5, RPL6, RPL7, RPL7A, RPL8, RPL9P7, RPLP0, RPLP1, RPLP2, RPS10, RPS11, RPS12, RPS13, RPS14, RPS15, RPS15A, RPS16, RPS17, RPS18, RPS19, RPS2, RPS20, RPS21, RPS23, RPS24, RPS25, RPS26, RPS27, RPS28, RPS29, RPS3, RPS3A, RPS4X, RPS5, RPS6, RPS7, RPS8, RPS9, RPSA, UBA52 [PMID 12777385, 14681386, 14681455, 25901680, 26684695, 30075139 and 2 more].
- Found in complexes with one another: FAU, RACK1, RPL10, RPL10A, RPL11, RPL12, RPL13, RPL13A, RPL14, RPL15, RPL17, RPL18, RPL18A, RPL19, RPL21, RPL22, RPL23, RPL23A, RPL24, RPL26, RPL27, RPL27A, RPL28, RPL29, RPL3, RPL30, RPL31, RPL32, RPL34, RPL35, RPL35A, RPL36, RPL36A, RPL37, RPL37A, RPL38, RPL39, RPL4, RPL41, RPL5, RPL6, RPL7, RPL7A, RPL8, RPL9P8, RPLP0, RPLP1, RPLP2, RPS10, RPS11, RPS12, RPS13, RPS14, RPS15, RPS15A, RPS16, RPS17, RPS18, RPS19, RPS2, RPS20, RPS21, RPS23, RPS24, RPS25, RPS26, RPS27, RPS28, RPS29, RPS3, RPS3A, RPS4X, RPS5, RPS6, RPS7, RPS8, RPS9, RPSA, UBA52 [PMID 12777385, 14681386, 14681455, 25901680, 26684695, 30075139 and 2 more].

Genes (82): FAU, RACK1, RPL10, RPL10A, RPL11, RPL12, RPL13, RPL13A, RPL14, RPL15, RPL17, RPL18, RPL18A, RPL19, RPL21, RPL22, RPL23, RPL23A, RPL24, RPL26, RPL27, RPL27A, RPL28, RPL29, RPL3, RPL30, RPL31, RPL32, RPL34, RPL35, RPL35A, RPL36, RPL36A, RPL37, RPL37A, RPL38, RPL39, RPL4, RPL41, RPL5, RPL6, RPL7, RPL7A, RPL8, RPL9, RPL9P7, RPL9P8, RPLP0, RPLP1, RPLP2, RPS10, RPS11, RPS12, RPS13, RPS14, RPS15, RPS15A, RPS16, RPS17, RPS18, RPS19, RPS2, RPS20, RPS21, RPS23, RPS24, RPS25, RPS26, RPS27, RPS28, RPS29, RPS3, RPS3A, RPS4X, RPS5, RPS6, RPS7, RPS8, RPS9, RPSA, TARS1, UBA52
Small molecules (2): L-threonine; adenosine 5'-monophosphate

Pathway: Protein Synthesis: Threonine